coenzyme F420-2 (cpd27710) in ModelSEED biochemistry

formula C29H32N5O18P, charge -4, mass 773.0; SMILES C[C@H](OP(=O)([O-])OC[C@@H](O)[C@@H](O)[C@@H](O)Cn1c2nc(=O)[nH]c(=O)c-2cc2ccc(O)cc21)C(=O)N[C@@H](CCC(=O)N[C@@H](CCC(=O)[O-])C(=O)[O-])C(=O)[O-]; InChIKey GEHSZWRGPHDXJO-NALJQGANSA-J

Synonyms: coenzyme gamma-F420-2; coenzyme gamma-F420-2 penta-anion; factor gamma-F420-2; oxidized coenzyme F420-2; oxidized factor 420-2; oxidized factor F420-2

MetaCyc OX-COENZYME-F420; ChEBI 57922; BiGG f420_2

Formed in:
- Reduced coenzyme F420 => H2 + coenzyme F420-2 (rxn19324, EC 1.12.98.1)
- NADP + Reduced coenzyme F420 <=> NADPH + H+ + coenzyme F420-2 (rxn22913, EC 1.5.1.40)
- L-Glutamate + GTP + coenzyme gamma-F420-1 <=> Phosphate + GDP + H+ + coenzyme F420-2 (rxn24598, EC 6.3.2.34)
- PPi + F390-G => GTP + coenzyme F420-2 (rxn47571)
Consumed in:
- ATP + L-Glutamate + coenzyme F420-2 <=> ADP + Phosphate + H+ + coenzyme alpha-F420-3 (rxn24604, EC 6.3.2.32)
- ATP + coenzyme F420-2 => PPi + F390-A (rxn25532, EC 2.7.7.M12)
- ATP + L-Glutamate + coenzyme F420-2 <=> ADP + Phosphate + H+ + Coenzyme F420-3 (rxn51532)
- L-Glutamate + GTP + coenzyme F420-2 <=> Phosphate + GDP + H+ + Coenzyme F420-3 (rxn57147)